# Imidacloprid
Organism: Homo sapiens

Receptors in cell-cell communication lists:
CHRNA4 (Neuronal acetylcholine receptor subunit alpha-4): listed by MetaLinksDB; metabolite activation; score 962